Enzyme class EC 1.14.3.-: Oxidoreductases > Acting on paired donors, with incorporation or reduction of molecular oxygen. The oxygen incorporated need not be derived from O2 > With reduced pteridine as one donor

Members:

- EC 1.14.3.1: Transferred entry: 1.14.16.1 (phenylalanine 4-monooxygenase)
